Reaction: NADP(+) (MNXM5) + 6-methyl-heptanoyl-ACP (MNXM8194) = NADPH (MNXM738702) + 6-methyl-trans-hept-2-enoyl-ACP (MNXM8196)
Not balanced or not checked.
Compounds:
- NADP(+) (MNXM5; chebi:58349), C21H25N7O17P3, charge -3, SMILES NC(=O)C1=CC=C[N+]([C@@H]2O[C@H](COP(=O)([O-])OP(=O)([O-])OC[C@H]3O[C@@H](N4C=NC5=C4N=CN=C5N)[C@H](OP(=O)([O-])[O-])[C@@H]3O)[C@@H](O)[C@H]2O)=C1
- 6-methyl-heptanoyl-ACP (MNXM8194; seedM:cpd11553)
- NADPH (MNXM738702; chebi:57783), C21H26N7O17P3, charge -4, SMILES NC(=O)C1=CN([C@@H]2O[C@H](COP(=O)([O-])OP(=O)([O-])OC[C@H]3O[C@@H](N4C=NC5=C4N=CN=C5N)[C@H](OP(=O)([O-])[O-])[C@@H]3O)[C@@H](O)[C@H]2O)C=CC1
- 6-methyl-trans-hept-2-enoyl-ACP (MNXM8196; seedM:cpd11552)

The same reaction in each source database:
- ModelSEED: NADPH + H+ + 6-methyl-trans-hept-2-enoyl-ACP = NADP + 6-methyl-heptanoyl-ACP

Names: 6-methyl-trans-hept-2-enoyl-ACP:NADP+ oxidoreductase (A-specific)
EC numbers: 1.3.1.0
Source identifiers: ModelSEED rxn05416
MetaNetX MNXR134913
